One subsystem of hp26695 (BioModels MODEL2404260001), a genome-scale metabolic model of an unnamed organism: 2 reactions and 3 genes.
The model assigns no subsystems; reactions are grouped by the KEGG pathway of their KEGG reaction, so a group may be only a fragment of its pathway.

1. FMN reductase, EC 1.5.1.-, 1.5.1.29, 1.5.1.38, 1.5.1.39
   FMN + H+ + Nicotinamide adenine dinucleotide phosphate - reduced <-> Reduced FMN + Nicotinamide adenine dinucleotide phosphate  (cytosol)
   Genes: HP0642 and fldA [HP1161]

2. Hexokinase (D-glucose:ATP), EC 2.7.1.1, 2.7.1.2
   D-Glucose + ATP C10H12N5O13P3 -> ADP C10H12N5O10P2 + D-Glucose 6-phosphate + H+  (cytosol)
   Genes: glk [HP1103]

Genes: HP0642, fldA, glk

Subsystem: Butirosin and neomycin biosynthesis